# The Ninjurin (NINJ) Family (TC 9.B.453)

Transporter Classification Database family. Class 9: Incompletely Characterized Transport Systems; subclass 9.B: Putative transport proteins. 10 transport systems.

9.B.453.1.1  Ninjurin 1, NINJ1, of 152 aas and 2 (or 3) C-terminal TMSs with an N-terminal hydrophilic adhesin domain (see family descirption for details of its function) (Ramos et al. 2024).
Example: NINJ1 of Homo sapiens
Protein: NINJ1 (Q92982) - Ninjurin-1 - Homo sapiens (Human) - 2 TMS - Secreted

9.B.453.1.2  Ninjurin 2 isoform X1 of 127 aas and 2 C-terminal TMSs.
Example: NINJ2 of Danio rerio
Protein: XP_021330821 - XP_021330821.1 ninjurin 2 isoform X1 - Danio rerio - 2 TMS

9.B.453.1.3  Ninjurin-A isoform X2 of 300 aas with two C-terminal TMSs.
Example: NINJ-A of Nymphalis io
Protein: XP_050344439.1 - ninjurin-A isoform X2 - Nymphalis io - 3 TMS

9.B.453.1.4  Ninjurin C, isoform D of 138 aas with 2 or 3 TMSs.
Example: NINJ-C of Drosophila melanogaster
Protein: NP_001097762.1 - ninjurin C, isoform D - Drosophila melanogaster - 3 TMS

9.B.453.1.5  Ninjurin B, NINJ-B, of 181 aas and 2 or 3 C-terminal TMSs
Example: NINJ-B of Drosophila melanogaster
Protein: NP_649068.1 - ninjurin B - Drosophila melanogaster - 3 TMS

9.B.453.1.6  Uncharacterized protein of 197 aas and 3 C-terminal TMSs.
Example: UP of Chironomus riparius
Protein: CAG9800420.1 - unnamed protein product - Chironomus riparius - 3 TMS

9.B.453.1.7  Ninjurin-1-like isoform X1 of 196 aas and 3 C-terminal TMSs.
Example: NINJ1 of Paramacrobiotus metropolitanus
Protein: XP_055350550.1 - ninjurin-1-like isoform X1 - Paramacrobiotus metropolitanus - 3 TMS

9.B.453.1.8  TMEM55 of 243 aas and 3 TMSs with 2 centrally located and 1 at the C-terminus.
Example: TMEM55 of Mytilus edulis
Protein: CAG2232212.1 - TMEM55 - Mytilus edulis - 3 TMS

9.B.453.1.9  Uncharacterized protein of 504 aas and 3 N-terminal TMSs, the only region that shows sequence similarity with other members of the family in TCDB.
Example: UP of Daphnia pulicaria
Protein: SVE85553.1 - EOG090X07V0 - Daphnia pulicaria - 1 TMS

9.B.453.1.10  Ninjurin-2, NINJ-2-like of 171 aas and 2 C-terminal TMSs.
Example: NINJ2 of Saccoglossus kowalevskii
Protein: XP_002738061.1 - PREDICTED: ninjurin-2-like - Saccoglossus kowalevskii - 2 TMS